Type: metabolite

Targets:
- carbonic anhydrase 1 [CA1] (activator, activation; human; PMID 16807956)
- carbonic anhydrase 14 [CA14] (activator, activation; human; PMID 16807956)
- carbonic anhydrase 5A [CA5A] (activator, activation; human; PMID 16807956)
- carbonic anhydrase 7 [CA7] (activator, activation; human; PMID 16807956)

Ligand: L-histidine